Reaction: 1,2-Diacyl-sn-glycerol(14:0/20:4(5Z,8Z,11Z,14Z)) (MNXM1091507) + Phosphatidylcholine(18:1(9Z)/16:1(9Z)) (MNXM1093764) = 1-18:1(9Z)-2-lysophosphatidylcholine (MNXM1091652) + Triacylglycerol (14:0/20:4(5Z,8Z,11Z,14Z)/16:1(9Z)) (MNXM1094161)
Not balanced or not checked.

The same reaction in each source database:
- BiGG: 1-18:1(9Z)-2-lysophosphatidylcholine + Triacylglycerol (14:0/20:4(5Z,8Z,11Z,14Z)/16:1(9Z)) = Phosphatidylcholine(18:1(9Z)/16:1(9Z)) + 1,2-Diacyl-sn-glycerol(14:0/20:4(5Z,8Z,11Z,14Z))

Names: Phospholipid: diacylglycerol acyltransferase (14:0/20:4(5Z,8Z,11Z,14Z)/16:1(9Z))

Source identifiers: BiGG PLDAGAT_MYRS_ARA_HDE_PC_5_c
MetaNetX MNXR161584
